Potassium channel subfamily T member 2 (gene KCNT2, UniProt Q6UVM3, HMDBP07762, locus 1q31.3); also called Sequence like an intermediate conductance potassium channel subunit, Sodium and chloride-activated ATP-sensitive potassium channel Slo2.1

Organism: Homo sapiens
Location: Cell membrane; Multi-pass membrane protein
General function: Involved in calcium-activated potassium channel activity
Specific function: Outward rectifying potassium channel. Produces rapidly activating outward rectifier K(+) currents. Activated by high intracellular sodium and chloride levels. Channel activity is inhibited by ATP and by inhalation anesthetics, such as isoflurane. Inhibited upon stimulation of G-protein coupled receptors, such as CHRM1 and GRIA1
Domains: BK_channel_a (PF03493), Ion_trans_2 (PF07885)

Associated metabolites:
Calcium; Chloride ion; Sodium

Gene Ontology:
Component: cell part; membrane
Function: calcium-activated potassium channel activity; calcium activated cation channel activity; cation channel activity; ion channel activity; ion transmembrane transporter activity; substrate-specific transmembrane transporter activity; transmembrane transporter activity; transporter activity
Process: ion transport; cation transport; transport; establishment of localization; monovalent inorganic cation transport; potassium ion transport

References:
PMID 14702039, PMID 15489334, PMID 16710414, PMID 17974005, PMID 16959974, PMID 14684870, PMID 16687497